Pre-B-cell-receptor signaling is regulated by a feed-back loop via Ikaros and Aiolos
Up a lymphoid blind alley: Does CALM/AF10 disturb Ikaros during leukemogenesis?. Philipp A Greif, et al. World J Biol Chem. 2011 Jun 26;2(6):115-118. PMC3159521, F2

Pre-B-cell-receptor signaling is regulated by a feed-back loop via Ikaros and Aiolos. The pre-B-cell-receptor (pre-BCR)-signaling cascade also involves FOXO transcription factors which may act as an interface between early B-cell development and FLT3-signaling that is frequently altered in acute myeloid leukemia (AML)[]. FOXO-proteins are also regulated by downstream signaling of BCR-ABL1[]. Disruption of Ikaros function by either deletions or protein interactions may interrupt the inhibitory feed-back loop to the pre-BCR pathway and thereby enhance pre-BCR-signaling.

Candidate Homo sapiens genes, from OCR of the figure and alias matching: BCR, ABL1, FLT3
